References for The Outer Membrane Porin OpcA (OpcA) Family (TC 1.B.65)

Bond, P.J., J.P. Derrick, and M.S. Sansom. (2007). Membrane simulations of OpcA: gating in the loops? Biophys. J. 92: L23-25.
Luan, B., M. Caffrey, and A. Aksimentiev. (2007). Structure refinement of the OpcA adhesin using molecular dynamics. Biophys. J. 93: 3058-3069.
Prince, S.M., M. Achtman, and J.P. Derrick. (2002). Crystal structure of the OpcA integral membrane adhesin from Neisseria meningitidis. Proc. Natl. Acad. Sci. USA 99: 3417-3421.